Organism: Homo sapiens

Regulation collected from pathway and interaction resources:
- BIRC6+RPS27A complex activates [this gene product] [SIGNOR; PMID 34199813]
- BIRC6+UBA52 complex activates [this gene product] [SIGNOR; PMID 34199813]
- BIRC6+UBB complex activates [this gene product] [SIGNOR; PMID 34199813]
- BIRC6+UBC complex activates [this gene product] [SIGNOR; PMID 34199813]
- RPS27A+UBE2A complex activates [this gene product] [SIGNOR; PMID 34199813]
- RPS27A+UBE2B complex activates [this gene product] [SIGNOR; PMID 34199813]
- RPS27A+UBE2C complex activates [this gene product] [SIGNOR; PMID 34199813]
- RPS27A+UBE2D1 complex activates [this gene product] [SIGNOR; PMID 34199813]
- RPS27A+UBE2D2 complex activates [this gene product] [SIGNOR; PMID 34199813]
- RPS27A+UBE2D3 complex activates [this gene product] [SIGNOR; PMID 34199813]
- RPS27A+UBE2D4 complex activates [this gene product] [SIGNOR; PMID 34199813]
- RPS27A+UBE2E1 complex activates [this gene product] [SIGNOR; PMID 34199813]
- RPS27A+UBE2E2 complex activates [this gene product] [SIGNOR; PMID 34199813]
- RPS27A+UBE2E3 complex activates [this gene product] [SIGNOR; PMID 34199813]
- RPS27A+UBE2G1 complex activates [this gene product] [SIGNOR; PMID 34199813]
- RPS27A+UBE2G2 complex activates [this gene product] [SIGNOR; PMID 34199813]
- RPS27A+UBE2H complex activates [this gene product] [SIGNOR; PMID 34199813]
- RPS27A+UBE2I complex activates [this gene product] [SIGNOR; PMID 34199813]
- RPS27A+UBE2J1 complex activates [this gene product] [SIGNOR; PMID 34199813]
- RPS27A+UBE2J2 complex activates [this gene product] [SIGNOR; PMID 34199813]
- RPS27A+UBE2K complex activates [this gene product] [SIGNOR; PMID 34199813]
- RPS27A+UBE2L3 complex activates [this gene product] [SIGNOR; PMID 34199813]
- RPS27A+UBE2L5 complex activates [this gene product] [SIGNOR; PMID 34199813]
- RPS27A+UBE2L6 complex activates [this gene product] [SIGNOR; PMID 34199813]
- RPS27A+UBE2M complex activates [this gene product] [SIGNOR; PMID 34199813]
- RPS27A+UBE2N complex activates [this gene product] [SIGNOR; PMID 34199813]
- RPS27A+UBE2NL complex activates [this gene product] [SIGNOR; PMID 34199813]
- RPS27A+UBE2Q1 complex activates [this gene product] [SIGNOR; PMID 34199813]
- RPS27A+UBE2Q2 complex activates [this gene product] [SIGNOR; PMID 34199813]
- RPS27A+UBE2R2 complex activates [this gene product] [SIGNOR; PMID 34199813]
- RPS27A+UBE2S complex activates [this gene product] [SIGNOR; PMID 34199813]
- RPS27A+UBE2T complex activates [this gene product] [SIGNOR; PMID 34199813]
- RPS27A+UBE2U complex activates [this gene product] [SIGNOR; PMID 34199813]
- RPS27A+UBE2V1 complex activates [this gene product] [SIGNOR; PMID 34199813]
- RPS27A+UBE2V2 complex activates [this gene product] [SIGNOR; PMID 34199813]
- RPS27A+UBE2W complex activates [this gene product] [SIGNOR; PMID 34199813]
- RPS27A+UBE2Z complex activates [this gene product] [SIGNOR; PMID 34199813]
- UBA52+UBE2A complex activates [this gene product] [SIGNOR; PMID 34199813]
- UBA52+UBE2B complex activates [this gene product] [SIGNOR; PMID 34199813]
- UBA52+UBE2C complex activates [this gene product] [SIGNOR; PMID 34199813]
- UBA52+UBE2D1 complex activates [this gene product] [SIGNOR; PMID 34199813]
- UBA52+UBE2D2 complex activates [this gene product] [SIGNOR; PMID 34199813]
- UBA52+UBE2D3 complex activates [this gene product] [SIGNOR; PMID 34199813]
- UBA52+UBE2D4 complex activates [this gene product] [SIGNOR; PMID 34199813]
- UBA52+UBE2E1 complex activates [this gene product] [SIGNOR; PMID 34199813]
- UBA52+UBE2E2 complex activates [this gene product] [SIGNOR; PMID 34199813]
- UBA52+UBE2E3 complex activates [this gene product] [SIGNOR; PMID 34199813]
- UBA52+UBE2G1 complex activates [this gene product] [SIGNOR; PMID 34199813]
- UBA52+UBE2G2 complex activates [this gene product] [SIGNOR; PMID 34199813]
- UBA52+UBE2H complex activates [this gene product] [SIGNOR; PMID 34199813]
- UBA52+UBE2I complex activates [this gene product] [SIGNOR; PMID 34199813]
- UBA52+UBE2J1 complex activates [this gene product] [SIGNOR; PMID 34199813]
- UBA52+UBE2J2 complex activates [this gene product] [SIGNOR; PMID 34199813]
- UBA52+UBE2K complex activates [this gene product] [SIGNOR; PMID 34199813]
- UBA52+UBE2L3 complex activates [this gene product] [SIGNOR; PMID 34199813]
- UBA52+UBE2L5 complex activates [this gene product] [SIGNOR; PMID 34199813]
- UBA52+UBE2L6 complex activates [this gene product] [SIGNOR; PMID 34199813]
- UBA52+UBE2M complex activates [this gene product] [SIGNOR; PMID 34199813]
- UBA52+UBE2N complex activates [this gene product] [SIGNOR; PMID 34199813]
- UBA52+UBE2NL complex activates [this gene product] [SIGNOR; PMID 34199813]
- UBA52+UBE2Q1 complex activates [this gene product] [SIGNOR; PMID 34199813]
- UBA52+UBE2Q2 complex activates [this gene product] [SIGNOR; PMID 34199813]
- UBA52+UBE2R2 complex activates [this gene product] [SIGNOR; PMID 34199813]
- UBA52+UBE2S complex activates [this gene product] [SIGNOR; PMID 34199813]
- UBA52+UBE2T complex activates [this gene product] [SIGNOR; PMID 34199813]
- UBA52+UBE2U complex activates [this gene product] [SIGNOR; PMID 34199813]
- UBA52+UBE2V1 complex activates [this gene product] [SIGNOR; PMID 34199813]
- UBA52+UBE2V2 complex activates [this gene product] [SIGNOR; PMID 34199813]
- UBA52+UBE2W complex activates [this gene product] [SIGNOR; PMID 34199813]
- UBA52+UBE2Z complex activates [this gene product] [SIGNOR; PMID 34199813]
- UBB+UBE2A complex activates [this gene product] [SIGNOR; PMID 34199813]
- UBB+UBE2B complex activates [this gene product] [SIGNOR; PMID 34199813]
- UBB+UBE2C complex activates [this gene product] [SIGNOR; PMID 34199813]
- UBB+UBE2D1 complex activates [this gene product] [SIGNOR; PMID 34199813]
- UBB+UBE2D2 complex activates [this gene product] [SIGNOR; PMID 34199813]
- UBB+UBE2D3 complex activates [this gene product] [SIGNOR; PMID 34199813]
- UBB+UBE2D4 complex activates [this gene product] [SIGNOR; PMID 34199813]
- UBB+UBE2E1 complex activates [this gene product] [SIGNOR; PMID 34199813]
- UBB+UBE2E2 complex activates [this gene product] [SIGNOR; PMID 34199813]
- UBB+UBE2E3 complex activates [this gene product] [SIGNOR; PMID 34199813]
- UBB+UBE2G1 complex activates [this gene product] [SIGNOR; PMID 34199813]
- UBB+UBE2G2 complex activates [this gene product] [SIGNOR; PMID 34199813]
- UBB+UBE2H complex activates [this gene product] [SIGNOR; PMID 34199813]
- UBB+UBE2I complex activates [this gene product] [SIGNOR; PMID 34199813]
- UBB+UBE2J1 complex activates [this gene product] [SIGNOR; PMID 34199813]
- UBB+UBE2J2 complex activates [this gene product] [SIGNOR; PMID 34199813]
- UBB+UBE2K complex activates [this gene product] [SIGNOR; PMID 34199813]
- UBB+UBE2L3 complex activates [this gene product] [SIGNOR; PMID 34199813]
- UBB+UBE2L5 complex activates [this gene product] [SIGNOR; PMID 34199813]
- UBB+UBE2L6 complex activates [this gene product] [SIGNOR; PMID 34199813]
- UBB+UBE2M complex activates [this gene product] [SIGNOR; PMID 34199813]
- UBB+UBE2N complex activates [this gene product] [SIGNOR; PMID 34199813]
- UBB+UBE2NL complex activates [this gene product] [SIGNOR; PMID 34199813]
- UBB+UBE2Q1 complex activates [this gene product] [SIGNOR; PMID 34199813]
- UBB+UBE2Q2 complex activates [this gene product] [SIGNOR; PMID 34199813]
- UBB+UBE2R2 complex activates [this gene product] [SIGNOR; PMID 34199813]
- UBB+UBE2S complex activates [this gene product] [SIGNOR; PMID 34199813]
- UBB+UBE2T complex activates [this gene product] [SIGNOR; PMID 34199813]
- UBB+UBE2U complex activates [this gene product] [SIGNOR; PMID 34199813]
- UBB+UBE2V1 complex activates [this gene product] [SIGNOR; PMID 34199813]
- UBB+UBE2V2 complex activates [this gene product] [SIGNOR; PMID 34199813]
- UBB+UBE2W complex activates [this gene product] [SIGNOR; PMID 34199813]
- UBB+UBE2Z complex activates [this gene product] [SIGNOR; PMID 34199813]
- UBC+UBE2A complex activates [this gene product] [SIGNOR; PMID 34199813]
- UBC+UBE2B complex activates [this gene product] [SIGNOR; PMID 34199813]
- UBC+UBE2C complex activates [this gene product] [SIGNOR; PMID 34199813]
- UBC+UBE2D1 complex activates [this gene product] [SIGNOR; PMID 34199813]
- UBC+UBE2D2 complex activates [this gene product] [SIGNOR; PMID 34199813]
- UBC+UBE2D3 complex activates [this gene product] [SIGNOR; PMID 34199813]
- UBC+UBE2D4 complex activates [this gene product] [SIGNOR; PMID 34199813]
- UBC+UBE2E1 complex activates [this gene product] [SIGNOR; PMID 34199813]
- UBC+UBE2E2 complex activates [this gene product] [SIGNOR; PMID 34199813]
- UBC+UBE2E3 complex activates [this gene product] [SIGNOR; PMID 34199813]
- UBC+UBE2G1 complex activates [this gene product] [SIGNOR; PMID 34199813]
- UBC+UBE2G2 complex activates [this gene product] [SIGNOR; PMID 34199813]
- UBC+UBE2H complex activates [this gene product] [SIGNOR; PMID 34199813]
- UBC+UBE2I complex activates [this gene product] [SIGNOR; PMID 34199813]
- UBC+UBE2J1 complex activates [this gene product] [SIGNOR; PMID 34199813]
- UBC+UBE2J2 complex activates [this gene product] [SIGNOR; PMID 34199813]
- UBC+UBE2K complex activates [this gene product] [SIGNOR; PMID 34199813]
- UBC+UBE2L3 complex activates [this gene product] [SIGNOR; PMID 34199813]
- UBC+UBE2L5 complex activates [this gene product] [SIGNOR; PMID 34199813]
- UBC+UBE2L6 complex activates [this gene product] [SIGNOR; PMID 34199813]
- UBC+UBE2M complex activates [this gene product] [SIGNOR; PMID 34199813]
- UBC+UBE2N complex activates [this gene product] [SIGNOR; PMID 34199813]
- UBC+UBE2NL complex activates [this gene product] [SIGNOR; PMID 34199813]
- UBC+UBE2Q1 complex activates [this gene product] [SIGNOR; PMID 34199813]
- UBC+UBE2Q2 complex activates [this gene product] [SIGNOR; PMID 34199813]
- UBC+UBE2R2 complex activates [this gene product] [SIGNOR; PMID 34199813]
- UBC+UBE2S complex activates [this gene product] [SIGNOR; PMID 34199813]
- UBC+UBE2T complex activates [this gene product] [SIGNOR; PMID 34199813]
- UBC+UBE2U complex activates [this gene product] [SIGNOR; PMID 34199813]
- UBC+UBE2V1 complex activates [this gene product] [SIGNOR; PMID 34199813]
- UBC+UBE2V2 complex activates [this gene product] [SIGNOR; PMID 34199813]
- UBC+UBE2W complex activates [this gene product] [SIGNOR; PMID 34199813]
- UBC+UBE2Z complex activates [this gene product] [SIGNOR; PMID 34199813]
- AR (Androgen receptor) regulates transcription of [this gene product] [HTRIdb; PMID 20610535]
- FOXP3 (Forkhead box protein P3) regulates transcription of [this gene product] [HTRIdb; PMID 20554955]

Intercellular roles and location: intracellular, transmembrane, transmembrane predicted

Target: RNF217
Identifier: Q8TC41
Protein name: E3 ubiquitin-protein ligase RNF217